SPB1 (SGD:S000000559)
Organism: Saccharomyces cerevisiae S288C
Type: Gene Ontology causal activity model

Annotated activities:
- SPB1 acts in maturation of LSU-rRNA from tricistronic rRNA transcript (SSU-rRNA, 5.8S rRNA, LSU-rRNA) [mutant phenotype: PMID 10556316]
- SPB1 acts in maturation of 5.8S rRNA from tricistronic rRNA transcript (SSU-rRNA, 5.8S rRNA, LSU-rRNA) [mutant phenotype: PMID 10648622]
- SPB1 acts in rRNA methylation [direct assay: PMID 15546625]
- SPB1 has rRNA (guanine) methyltransferase activity [mutant phenotype: PMID 15546625]
- SPB1 has rRNA (uridine-2'-O-ribose)-methyltransferase activity [genetic interaction: PMID 14636587]
Other statements:
- SPB1 (located in nucleolus) [direct assay: PMID 10648622]
- SPB1 (located in nucleus) [direct assay: PMID 10556316]
- SPB1 (part of preribosome, large subunit precursor) [direct assay: PMID 11583614]
- maturation of 5.8S rRNA from tricistronic rRNA transcript (SSU-rRNA, 5.8S rRNA, LSU-rRNA)
- maturation of LSU-rRNA from tricistronic rRNA transcript (SSU-rRNA, 5.8S rRNA, LSU-rRNA)